Reaction: NADH + H+ + O2 + Phthalate <-> NAD+ + cis-4,5-Dihydroxycyclohexa-1(6),2-diene-1,2-dicarboxylate (SABIO-RK)